Sirt1: innate immunity interactions
Curated in InnateDB. Organism: Mus musculus.

- Jund interacts with Sirt1 (physical association). coimmunoprecipitation, epithelial cell, epidermal cell, PMID 18676681; affinity chromatography technology, PMID 18676681
- Sirt1 interacts with Fos (physical association). coimmunoprecipitation, peritoneal macrophage, peritoneum, PMID 20042607; affinity chromatography technology, PMID 20042607
- Sirt1 interacts with Irf8 (physical association). anti bait coimmunoprecipitation, macrophage, ascites, PMID 28008797
- Sirt1 interacts with Jun (physical association). coimmunoprecipitation, peritoneal macrophage, peritoneum, PMID 20042607; coimmunoprecipitation, epithelial cell, epidermal cell, PMID 18676681; affinity chromatography technology, PMID 20042607; affinity chromatography technology, PMID 18676681
- Sirt1 interacts with Ptgs2 (physical association; Ptgs2 dna). chromatin immunoprecipitation assays, peritoneal macrophage, peritoneum, PMID 20042607